Predicted human protein complexes, hu.MAP 2.0, confidence level 4 of 5 (1 is the highest)

Complex 03424: CHMP4B, CHMP1B, CHMP1A, SPAST, IST1
Complex 03427: SUCLG2, SUCLA2, SUCLG1, ODAPH, PMPCB
Complex 03433: ARMCX3, RANBP6, ATP9A
Complex 03435: TRMT1L, RPS27L, RPS20, RRP7A, NTPCR
Complex 03443: ALDH7A1, OXCT1, GPX4, AGXT, GALE, GBA1, CAT
Complex 03448: GORASP1, GOLGA2, CCNJ, TES
Complex 03449: CCDC74B, PSMD10, PSMD11, PSMD14, PSMD13, PSMD12, PSMC4, PSMD7, PSMC5, PSMD4, PSMD2, PSMC2, PSMD8, PSMD9, PAAF1, PSMC3, ADRM1, PSMC1, PSMD6, PSMD3, UCHL5, PSMC6, PSMD1, PSMD5
Complex 03450: DAZAP1, FKBP1B, TAGLN2, TAGLN3, TAGLN, COTL1, MDH2, WBP2, RIDA
Complex 03455: ZNF611, TRPV5, TUFT1, CREM, MIA2, ATF1
Complex 03457: TMEM185A, TMEM185B, C1orf21, GAP43, AIDA
Complex 03459: SERPINH1, GNPNAT1, LAP3
Complex 03464: P2RY1, CMIP
Complex 03466: CHSY1, CHSY3, DCN
Complex 03468: HOXC10, SNX15, NT5C2
Complex 03470: ZNF354C, ZNF449, ZNF888
Complex 03471: MPHOSPH8, TASOR
Complex 03477: KCNIP3, KCNIP1, KCNIP4, KCNIP2, MTX1
Complex 03483: FAM8A1, SYVN1
Complex 03486: ARHGAP35, PA2G4, FKBP3
Complex 03489: MAGEB2, EGR1, MIDN
Complex 03491: SRPK2, SRPK1, NAT10
Complex 03492: PSMG3, PSMG1, PSMG2, UBFD1, PSMG4, POMP
Complex 03493: HDAC7, TTF2
Complex 03496: GNA13, GNA11, GNAZ, GNG3, GNB4, GNAQ
Complex 03498: TMEM184B, ZC3H14, NKAPD1, SNIP1, WSB2
Complex 03504: ZNF410, RFPL2, IDO2
Complex 03505: SH3BP5L, THG1L, BICD1, SYBU, MYH2
Complex 03508: STK17B, LAMP1
Complex 03510: TMEM30A, SARAF, CNNM1, LSR, APP
Complex 03511: CDKN1A, CDKN1C, CDKN1B, CCND1, CCND3, CCND2, ZNF2
Complex 03513: LYPLA1, CTSO, CA2
Complex 03522: GIMAP8, ACACA, OAS2
Complex 03524: LYPLA2, SHMT1, SHMT2, OAT
Complex 03525: IMMP2L, EVA1B, CIP2A, DCPS, CA14
Complex 03526: RBM24, RBM38, DMKN
Complex 03527: SLC25A31, LRRCC1, KRT86, ACTN3, PCM1
Complex 03533: UBE2E1, UBE2D3, UBE2E2, UBE2D4, RNF25
Complex 03534: PABPC3, GALK2, ZC3H3, GALM
Complex 03535: CABLES2, CABLES1, TMEM94, C2CD5, FIBP
Complex 03537: MLH1, PMS1